# cytochrome C-type biogenesis protein CcmF (ccmF, PA1480); also called ccl1; cycK

Organism: Pseudomonas aeruginosa PAO1
Location: Cytoplasmic Membrane
General function: heme transport, cytochrome complex assembly, pyoverdine biosynthetic process, bacterial-type flagellum-dependent swarming motility, bacterial-type flagellum-dependent swimming motility, type IV pilus-dependent motility
Specific function: heme transporter activity, catalase activity